methylglyoxal (Homo sapiens): relations recorded in HumanCyc
Pathway Commons derived these pairs by rule from the database's reactions. Any PMIDs belong to those reactions, and may not test the pair.

methylglyoxal is produced from ammonioacetone [PMID 10328770, 12878330].
methylglyoxal reacts with peptidyl-cysteine.